Organism: Homo sapiens
Assembly: Heterohexamer

Components:
1. RBX1 (E3 ubiquitin-protein ligase RBX1, UniProt P62877), 2 copies
2. CUL3 (Cullin-3, UniProt Q13618), 2 copies
3. KBTBD6 (Kelch repeat and BTB domain-containing protein 6, UniProt Q86V97), 1 copy
4. KBTBD7 (Kelch repeat and BTB domain-containing protein 7, UniProt Q8WVZ9), 1 copy

EC: 2.3.2.32
Evidence: physical interaction evidence used in manual assertion (ECO:0000353); intact:EBI-52220147
References: PMID 25684205

Complex: CRL3 E3 ubiquitin ligase complex, KBTBD6-KBTBD7 variant
Complex Portal accession: CPX-8935
Also called: CRL3-KBTBD6/7 complex

E3 ubiquitin ligase which catalyzes the transfer of ubiquitin from an E2 enzyme to a substrate bound to a substrate receptor by promoting the formation of an isopeptide bond between the Ub carboxy-terminus and specific lysine side chains on the substrate.CRL3-KBTBD6/7 target proteins include TIAM1 (Q13009), a RAC1-specific guanine exchange factor which controls actin rearrangements and cell motility. Recruitment of the complex to the plasma membrane is dependent on member of the GABARAP protein family.

Properties: The cullin protein (CUL3) acts as an assembly factor that provides a scaffold for assembly of a RING box-domain protein (RBX1) and a BTB (Bric-a-brac, Tramtrack, and Broad) domain-containing proteins as substrate receptor. The BTB adaptor domain dimerizes and recruits two CUL3 subunits into the CRL3 complex via an 8 amino acid N-terminal extension sequence of CUL3 which enables binding to the 3-box, a two-helix extension of the BTB domain, in a hydrophobic groove centrally located between the BTB and BACK domains of the adaptor. The BTB-containing proteins typically host a second protein-protein interaction domain, so that a single subunit functions as both adaptor and substrate-recognition module.

Gene Ontology: ubiquitin binding (GO:0043130); Cul3-RING ubiquitin ligase complex (GO:0031463); ubiquitin protein ligase activity (GO:0061630); proteasome-mediated ubiquitin-dependent protein catabolic process (GO:0043161)